Reaction: 3-Hydroxymethyl-2-oxopentanoic acid (MNXM1099949) + (6S)-5,6,7,8-tetrahydrofolate (MNXM1103936) = (6R)-5,10-methylene-5,6,7,8-tetrahydrofolate (MNXM1102150) + 2-oxopentanoate (MNXM4302) + H2O (WATER)
Not balanced or not checked.
Compounds:
- 3-Hydroxymethyl-2-oxopentanoic acid (MNXM1099949; sabiorkM:30517)
- (6S)-5,6,7,8-tetrahydrofolate (MNXM1103936; chebi:57453), C19H21N7O6, charge -2, SMILES NC1=NC2=C(N[C@@H](CNC3=CC=C(C(=O)N[C@@H](CCC(=O)[O-])C(=O)[O-])C=C3)CN2)C(=O)N1
- (6R)-5,10-methylene-5,6,7,8-tetrahydrofolate (MNXM1102150; chebi:15636), C20H21N7O6, charge -2, SMILES NC1=NC2=C(C(=O)N1)N1CN(C3=CC=C(C(=O)N[C@@H](CCC(=O)[O-])C(=O)[O-])C=C3)C[C@H]1CN2
- 2-oxopentanoate (MNXM4302; chebi:28644), C5H7O3, charge -1, SMILES CCCC(=O)C(=O)[O-]
- H2O (WATER; mnx:WATER), H2O, charge 0, SMILES [H]O[H]

The same reaction in each source database:
- SABIO-RK: H2O + 5,10-Methylenetetrahydrofolate + 2-Oxopentanoate = 5,6,7,8-Tetrahydrofolate + 3-Hydroxymethyl-2-oxopentanoic acid

Names: 3-methyl-2-oxobutanoate hydroxymethyltransferase
EC numbers: 2.1.2.11 (3-methyl-2-oxobutanoate hydroxymethyltransferase)
Source identifiers: SABIO-RK 14654
MetaNetX MNXR172490
